Alginate biosynthesis in Pseudomonas putida (strain ATCC 47054 / DSM 6125 / CFBP 8728 / NCIMB 11950 / KT2440)

Class: Glycan biosynthesis

Member: Alginate biosynthesis protein Alg44, gene alg44 (PP_1286), UniProt Q88NC6
  Location: Periplasm
  Function: Required for alginate biosynthesis.
Member: Glycosyltransferase alg8, gene alg8 (PP_1287), UniProt Q88NC5, EC 2.4.-.-
  Location: Cell membrane; Multi-pass membrane protein
  Function: Possibly a processive enzyme that polymerizes GDP-mannuronic acid.
Member: GDP-mannose 6-dehydrogenase, gene algD (PP_1288), UniProt Q88NC4, EC 1.1.1.132
  GDP-alpha-D-mannose + 2 NAD(+) + H2O = GDP-alpha-D-mannuronate + 2 NADH + 3 H(+) [RHEA:21728]
Member: Alginate production protein AlgE, gene algE (PP_1284), UniProt Q88NC8
  Location: Cell outer membrane; Peripheral membrane protein
  Function: Has non-porin-like, channel-forming properties and probably functions as an alginate permeability pore.
Member: Alginate biosynthesis protein AlgF, gene algF (PP_1278), UniProt Q88ND4
  Location: Periplasm
  Function: Together with AlgI and AlgJ, forms an inner membrane complex which probably interacts with the alginate polymerization-transport complex and adds acetyl groups at the O-2 and O-3 positions of mannuronate residues. Acetylation of alginate is important for the architecture of biofilms and increases the ability of alginate to act as a defense barrier (By similarity).
Member: Mannuronan C5-epimerase, gene algG (PP_1283), UniProt Q88NC9, EC 5.1.3.37
  [(1->4)-beta-D-mannuronosyl](n) = [alginate](n) [RHEA:45572]
  Location: Periplasm
  Function: Catalyzes the epimerization of beta-D-mannuronate to alpha-L-guluronate during the synthesis of the linear polysaccharide alginate. In addition, is part of a periplasmic protein complex that protects alginate from degradation by AlgL by channeling the newly formed alginate polymer through a scaffold that transfers the alginate polymer through the periplasmic space to the outer membrane secretin AlgE.
  Evidence for the pathway: by similarity
Member: Probable alginate O-acetylase AlgI, gene algI (PP_1280), UniProt Q88ND2, EC 2.3.1.-
  Location: Cell inner membrane; Multi-pass membrane protein
  Function: Together with AlgJ and AlgF, forms an inner membrane complex which probably interacts with the alginate polymerization-transport complex and adds acetyl groups at the O-2 and O-3 positions of mannuronate residues. Acetylation of alginate is important for the architecture of biofilms and increases the ability of alginate to act as a defense barrier (By similarity).
Member: Probable alginate O-acetylase AlgJ, gene algJ (PP_1279), UniProt Q88ND3, EC 2.3.1.-
  Location: Cell inner membrane; Peripheral membrane protein; Periplasmic side. Periplasm
  Function: Together with AlgI and AlgF, forms an inner membrane complex which probably interacts with the alginate polymerization-transport complex and adds acetyl groups at the O-2 and O-3 positions of mannuronate residues. Acetylation of alginate is important for the architecture of biofilms and increases the ability of alginate to act as a defense barrier (By similarity).
Member: Alginate biosynthesis protein AlgK, gene algK (PP_1285), UniProt Q88NC7
  Location: Cell outer membrane; Lipid-anchor; Periplasmic side
  Function: May be involved in the polymerization of mannuronate to alginate.
Member: Alginate biosynthesis protein AlgX, gene algX (PP_1282), UniProt Q88ND0, EC 2.3.1.-
  Location: Periplasm
  Function: Plays two roles in the biosynthesis of the exopolysaccharide alginate: protects alginate from degradation as the polymer traverses the periplasm, and also plays a role in its O-acetylation. Probably has acetyltransferase activity in vivo (By similarity).
Regulator: Alginate biosynthesis transcriptional regulatory protein AlgB, gene algB (PP_0133), UniProt Q88RJ6
  Function: Positive regulator of the alginate biosynthetic gene algD.
